Organism: Homo sapiens

Steps in order:

Reaction 1: RHOT1 GEFs activate RHOT1
Based on studies in Drosophila, RAP1GDS1, an orthologue of Drosophila Vimar, is a mitochondrial outer membrane-bound atypical guanine nucleotide exchange factor (GEF) that activates mitochondria-associated atypical RHO GTPase RHOT1, an orthologue of Drosophila Miro, by catalyzing GDP to GTP exchange, resulting in formation of the active RHOT1:GTP complex (Ding et al. 2016).
Equation: GTP [cytosol] + RHOT1:GDP [mitochondrial outer membrane] -> GDP [cytosol] + RHOT1:GTP [mitochondrial outer membrane]
Enzyme or catalyst: RAP1GDS1 [mitochondrial outer membrane], guanyl-nucleotide exchange factor activity
Where:
  RHOT1:GDP = complex of RHOT1, GDP
  RHOT1:GTP = complex of RHOT1, GTP
Evidence (PubMed): 27716788
Followed by: step 3, step 2

Reaction 2: RHOT1 binds effectors at the mitochondrial outer membrane
Active GTP-bound RHOT1 interacts with the following effectors:
MYO19 (Oeding et al. 2018)
TRAK1 (Fransson et al. 2006)
TRAK2 (Fransson et al. 2006; MacAskill et al. 2009)
Equation: RHOT1:GTP [mitochondrial outer membrane] + RHOT1 effectors [cytosol] -> RHOT1:GTP:RHOT1 effectors [mitochondrial outer membrane]
Where:
  RHOT1 effectors = any of MYO19, TRAK1, TRAK2
  RHOT1:GTP:RHOT1 effectors = complex of RHOT1:GTP, RHOT1 effectors
Evidence (PubMed): 19103291, 16630562, 30111583

Reaction 3: RHOT1 hydrolyzes GTP
RHOT1 (Miro1) possesses a high intrinsic GTPase activity and does not require a GTPase activator protein (GAP) to hydrolyze GTP (Peters et al. 2018).
Equation: RHOT1:GTP [mitochondrial outer membrane] + H2O [cytosol] -> Pi [cytosol] + RHOT1:GDP [mitochondrial outer membrane]
Enzyme or catalyst: RHOT1:GTP [mitochondrial outer membrane], GTPase activity (EC 3.6.5.-)
Evidence (PubMed): 30513825

Participating genes (5): MYO19, RAP1GDS1, RHOT1, TRAK1, TRAK2

Name of the pathway: RHOT1 GTPase cycle
Reactome R-HSA-9013425

Part of: Miro GTPase Cycle

This pathway catalogues guanine nucleotide exchange factors (GEFs) and effectors of RHOT1 (also known as MIRO-1). RHOT1 possesses a high intrinsic GTP-ase activity and does not require a GTPase activator protein (GAP) (Peters et al. 2018). No GDP dissociation inhibitors (GDIs) have been reported to interact with RHOT1. RHOT1 is a mitochondrial RHO GTPase. Like related RHOT2 (MIRO-2), RHOT1 localizes to the outer mitochondrial membrane. RHOT1 is implicated in mitochondrial movement inside the cells (Schwarz 2013), including the axonal transport of mitochondria in neurons (Saxton and Hollenbeck 2012; Birsa et al. 2013; Devine et al. 2016), as well as mitochondrial fission and fusion (Saxton and Hollenbeck 2012). RHOT1/RHOT2-mediated mitochondrial turnover is affected in neurodegenerative diseases (Birsa et al. 2013; Devine et al. 2016). RHOT1 can localize to peroxisomes and regulate peroxisome motility and fission (Castro et al. 2018, Okumoto et al. 2018, Covill-Cooke et al. 2020). RHOT1 is also involved in the regulation of ER-mitochondria membrane contact sites (Grossmann et al. 2019, Modi et al. 2019).
Upregulation of RHOT1 has a neuroprotective effect in ischemic stroke (Wei et al. 2019).
Evidence (PubMed): 31894645, 22619228, 30513825, 29364559, 31562315, 31303019, 26707701, 31454517, 23732472, 24256248, 29222186